Glycine biosynthesis in Anaeromyxobacter dehalogenans (strain 2CP-C)

Class: Amino-acid biosynthesis

Sub-pathway: glycine from L-serine
Step 1 of 1: Serine hydroxymethyltransferase, gene glyA (Adeh_2744), UniProt Q2ILI1, EC 2.1.2.1
  (6R)-5,10-methylene-5,6,7,8-tetrahydrofolate + glycine + H2O = (6S)-5,6,7,8-tetrahydrofolate + L-serine [RHEA:15481]
  Cofactors: pyridoxal 5'-phosphate
  Location: Cytoplasm
  Evidence for the pathway: by sequence model
